Protein: SIGIRR (single Ig and TIR domain containing)
Species: Homo sapiens
Database: PhosphoSitePlus regulatory sites
Protein type: Membrane protein, integral; Receptor, misc.
UniProt: Q6IA17

Modified sites with a known effect (1):
- T372 phosphorylation: EPSAPPHtSGVSLGE | function: receptor internalization, induced; protein degradation; molecular association, regulation | protein binding: USP13 (disrupted) | PMID 33400290
